# IDH3B
Organism: Homo sapiens
Identifier: O43837
Protein name: Isocitrate dehydrogenase [NAD] subunit beta, mitochondrial

Regulation collected from pathway and interaction resources:
1. MYC (Myc proto-oncogene protein) activates IDH3B [SPIKE; PMID 17093053]
2. Binding partners, no direction known: ATXN2 [HPRD, SPIKE; PMID 16713569]; IDH3A [HINT, HPRD, SPIKE; PMID 31515270, 33349631, 33961781, 36375638, 10601238, 16713569]; IDH3G [HINT, HPRD, SPIKE; PMID 33349631, 33961781, 36375638, 10677231, 16713569]; PRMT1 [HPRD, SPIKE; PMID 16169070, 17145710]; RAB35 [HPRD, SPIKE; PMID 16169070, 16713569]

Intercellular roles and location: intracellular